SynGO synapse annotation of Grik4
GO-CAM causal activity model. Organism: Rattus norvegicus.
Rationale: Immuno EM in afferent terminals of rat DRG. 8/9/2017 Pim - Based on the known transmembrane topology of the protein, the "integral component of ... membrane" term was chosen. - Afferent input into DRG is known to be glutamatergic. Experimental description: All animals were treated according to the guidelines of the Institutional Animal Care and Use Committee (IACUC) of the University of North Carolina. Sprague-Dawley rats (200-300 g, Charles River, Raleigh, NC) were deeply anesthetized with sodium pentobarbital (60 mg/kg, i.p.) and perfused through the heart with 100 ml normal saline, containing 500U heparin sodium at room temperature, followed by either 1 or 4% paraformaldehyde (PF) in phosphate buffer (PB, 0.1 M, pH 7.4). Lumbar segments of spinal cord and L4 DRG were removed and post-fixed for 2 h at 4 8C in the fixative used for perfusion. Blocks of spinal cord were embedded in agar, cut transversely at 70 mm on a Vibratome and stored in PB at 4 8C for up to 2 days before processing. The L4 DRG were cryoprotected in 30% sucrose in PB overnight at 4 8C, embedded in Tissue-Tek O.C.T. compound (Sakura Finetek, Torrance, CA), and sectioned on a cryostat at 15 mm. Every 6th section was thaw-mounted onto pre-cleaned slides and stored at K20 8C.
Gene products: Grik4

Annotated activities:
1. activity of Grik4 [electron microscopy, immunodetection assay: PMID 16360275]
   occurs in: presynaptic membrane (part of glutamatergic synapse (part of dorsal root ganglion)) [PMID 16360275]